Pathway figure: Choline Plasmalogens Isolated from Swine Liver Inhibit Hepatoma Cell Proliferation Associated with Caveolin-1/Akt Signaling
Paper: Choline Plasmalogens Isolated from Swine Liver Inhibit Hepatoma Cell Proliferation Associated with Caveolin-1/Akt Signaling. Yaoyao Zhan, et al. PLoS One. 2013;8(10):e77387. PMC3797038, Figure 8

Caption: Exogenous natural ChoPlas activates caveolin-1, affecting PI3K/Akt pathway signals and decreasing cell cycle regulatory proteins and Bcl-2 expression.
